Candidate Caenorhabditis elegans genes, from OCR of the figure and alias matching: cgh-1, nhl-2, ain-1, ain-2, drh-3, alg-1, ekl-1, ego-1, dep-1

Caption: (A) NHL-2 interacts with the miRNA pathway in the soma, where it may regulate the translation of let-7 and lsy-6 targets. The NHL RNA binding domain of NHL-2 may help to reinforce target selection of miRISC in this pathway. (B) In the germline, NHL-2 interacts with the 22G-RNA pathway, specifically via genetic and physical interactions with the RdRP helicase DRH-3. In this capacity, NHL-2 could impact the processivity or reloading of the RdRP complex on mRNA templates, and/or could aid in target mRNA selection via its RNA binding capacity. Owing to its genetic and physical interaction with CSR-1, NHL-2 could also be involved in the handoff of 22G-RNAs from the RdRP complex to Argonaute. If NHL-2 mediates gene regulation via 22G-RNAs, it is likely to be at the level of translation. (C) The intrinsic RNA binding capacity of NHL-2 could enable it to regulate a large number of transcripts in the soma and germline, both positively and negatively. This activity could be influenced by additional binding partners, and we speculate that it may occur in P bodies (soma) and P granules (germline) based on the localization pattern of NHL-2.
Paper: The TRIM-NHL protein NHL-2 is a co-factor in the nuclear and somatic RNAi pathways in C. elegans. Gregory M Davis, et al. eLife. 2018;7:e35478. PMC6351104, F8
Pathway figure: Model: NHL-2 acts as a hub of gene regulatory activity
